LiuQ regulon
Burkholderia vietnamiensis G4, RegPrecise 3

Biological process: Branched-chain amino acid degradation
Regulator family: TetR
Regulator locus tag: Bcep1808_3496
Regulog: LiuQ - Burkholderia
Regulator type: Transcription factor
Regulation mode: repressor
Size: 5 genes in 2 operons
Method: comparative genomics reconstruction; positions are relative to the first gene's start codon

Regulated operons:
Operon liuA-liuB-liuC-liuD
  Sites: CTGAGTGTCACTCAA at -156 (score 5.4); TTGAGCGAAACTCAG at -54 (score 5.2)
  liuA (Bcep1808_3495): Isovaleryl-CoA dehydrogenase (EC 1.3.99.10); Acyl-CoA dehydrogenase, short-chain specific (EC 1.3.99.2)
  liuB (Bcep1808_3494): Methylcrotonyl-CoA carboxylase carboxyl transferase subunit (EC 6.4.1.4)
  liuC (Bcep1808_3493): Methylglutaconyl-CoA hydratase (EC 4.2.1.18)
  liuD (Bcep1808_3492): Methylcrotonyl-CoA carboxylase biotin-containing subunit (EC 6.4.1.4)
Operon liuQ
  Sites: CTGAGTTTCGCTCAA at -131 (score 5.2); TTGAGTGACACTCAG at -29 (score 5.4)
  liuQ (Bcep1808_3496): Predicted transcriptional regulator LiuQ of leucine degradation pathway, TetR family
